Relations of Homo sapiens LINGO1 in Comparative Toxicogenomics Database, through Pathway Commons
This database curates links between chemicals and genes. Its gene-to-gene pairs are inferred by rule, often only because both genes are linked to the same chemical, so the cited papers may not show a direct effect.

LINGO1 has its expression controlled by NOG [PMID 27188386].
LINGO1 is affected by 17beta-estradiol [PMID 31614463]; 2,2',4,4'-Tetrabromodiphenyl ether [PMID 19095052]; 4,4'-sulfonyldiphenol [PMID 31601247]; 8-Br-cAMP [PMID 22079614]; Aflatoxin B2 alpha [PMID 30157460]; N(alpha)-methyl-L-tryptophan [PMID 31054353]; S-(1,2-dichlorovinyl)-L-cysteine [PMID 35811015]; aflatoxin B1 [PMID 30157460]; aldehyde [PMID 25014914]; all-trans-retinoic acid [PMID 21934132, 23724009]; benzo[a]pyrene [PMID 30157460]; benzo[e]pyrene [PMID 30157460]; butanal [PMID 26079696]; calcitriol [PMID 26485663]; carbamazepine [PMID 25979313]; cisplatin [PMID 27392435]; dorsomorphin [PMID 27188386]; doxorubicin [PMID 29803840]; malathion [PMID 37047231]; methapyrilene [PMID 30157460]; methylmercury chloride [PMID 34089799]; niclosamide [PMID 36318118]; pentanal [PMID 26079696]; phenylmercury acetate [PMID 26272509, 27188386]; poly(ethylene glycol) [PMID 24888373].
LINGO1 is affected by propanal [PMID 26079696]; silicon dioxide [PMID 25895662]; testosterone undecanoate [PMID 19074003]; tunicamycin [PMID 22378314]; valproic acid [PMID 28001369, 29154799].